Possible Homo sapiens genes, matched automatically to the figure's text: LIF, TBX3, NANOG
Possible Mus musculus genes, matched automatically to the figure's text: Lif, Tbx3, Nanog

Caption: Model of LIF-mediated expression levels of pluripotency-associated gene by activation of the PI3K/Akt signaling pathway. LIF, leukemia inhibitory factor; PI3K, phosphoinositide 3-kinase; Tbx-3, T-box 3.
Paper: Leukemia inhibitory factor regulates marmoset induced pluripotent stem cell proliferation via a PI3K/Akt-dependent Tbx-3 activation pathway. Minxia Ke, et al. Int J Mol Med. 2018 Jul;42(1):131-140. PMC5979829, F8
Pathway figure: LIF and the PI3K/Akt signaling pathway
